TEX12 (Homo sapiens): relations recorded in Comparative Toxicogenomics Database

TEX12 is affected by Arsenic [PMID 32525701]; Lactic Acid [PMID 30851411]; aflatoxin B1 [PMID 27153756]; benzo[a]pyrene [PMID 27901495]; folic acid [PMID 21867686]; lead(0) [PMID 31636367]; methotrexate [PMID 24449571].